# 3-dehydroquinate dehydratase (aroD, b1693, UniProt P05194); also called 3-dehydroquinase, Type I DHQase

Organism: Escherichia coli K-12 MG1655
EC: 4.2.1.10
General function: Involved in 3-dehydroquinate dehydratase activity
Specific function: 3-dehydroquinate = 3-dehydroshikimate + H(2)O

## Reactions
3-Dehydroquinate <=> 3-Dehydro-shikimate + Water (R03084; PMID 21988831)
3-Dehydroquinate => Water + 3-dehydroshikimate + 3-Dehydro-shikimate

## Pathways
Metabolic pathways (eco01100); Phenylalanine, tyrosine and tryptophan biosynthesis (ec00400)

## Metabolites
3-Dehydro-shikimate; 3-Dehydroquinate; Water

## Gene Ontology
Function: 3-dehydroquinate dehydratase activity; carbon-oxygen lyase activity; catalytic activity; hydro-lyase activity; lyase activity
Process: metabolic process

## References
PMID 9097039, PMID 9278503, PMID 1826831, PMID 1429576, PMID 3541912, PMID 16738553